Caption: TNF-mediated phenotypical maturation of human DC is controlled by sTNF- or mTNF-activated TNFR1, but not TNFR2 and independent of TNFR crosstalk. In contrast, signalling by either TNFR augments DC survival, which can be enhanced by mTNF through either TNFR1 or TNFR2, and by sTNF through TNFR1, but not TNFR2. In contrast to TNFR1, TNFR2-mediated DC survival is independent on the activation of p65, however, both TNFR control DC survival through the Bcl-2/Bxl-xL survival pathway resulting in an upregulation of Bcl-xL.
Paper: Dendritic cell maturation and survival are differentially regulated by TNF receptors 1 and 2. Nicola J. Maney, et al. J Immunol. ;193(10):4914-4923. PMC4896387, F8
Pathway figure: Dendritic cell maturation and survival are differentially regulated by TNF receptors 1 and 2
